Biotransformation rule bt0428: 4-Amino-1,2,4-triazinone derivative -> 1,2,4-Triazione (EAWAG-BBD)

Aerobic Likelihood: Likely
EAWAG-BBD Reaction(s):
Not found
Comments:
Photolytic cleavage, based on Cox, L., Hermosin, M.C., Cornejo, J. and Mansour, M. (1996) Chemosphere 33:2057-2064, and Parlar, H. and Korte, F. (1979) Chemosphere 8:797-807.